type IV secretion system protein VirB11
KEGG ortholog K03196
Symbol: virB11, lvhB11
EC: 7.4.2.8

Pathways
- Bacterial secretion system (map03070)
- Epithelial cell signaling in Helicobacter pylori infection (map05120)

Modules
- Helicobacter pylori pathogenicity signature, cagA pathogenicity island (M00564)

Functional classification
- KEGG Orthology (KO) > Brite Hierarchies > Protein families: signaling and cellular processes > Secretion system
- Enzymes > 7. Translocases > 7.4  Catalysing the translocation of amino acids and peptides > 7.4.2  Linked to the hydrolysis of a nucleoside triphosphate > 7.4.2.8  protein-secreting ATPase
- Secretion system > Type IV secretion system > Conjugal DNA-protein transfer (VirB/D) protein

Cross-references
- COG: COG3451
- GO: 0008564
- TC: 3.A.7

References
- Shirasu K et al. Characterization of the virB operon of an Agrobacterium tumefaciens Ti plasmid: nucleotide sequence and protein analysis. Mol Microbiol 4:1153-63 (1990) PMID:2233252
